L-rhamnose degradation II (MetaCyc pathway)

10 reactions in ModelSEED biochemistry, ordered through shared intermediates.

1. L-Rhamnose <=> L-Rhamnofuranose
  R02438, rxn01762; dG'0 0.9 +/- 0.3 kcal/mol (eQuilibrator)
2. NAD + L-Rhamnofuranose <=> NADH + H+ + L-Rhamno-1,4-lactone
  L-Rhamnofuranose:NAD+ 1-oxidoreductase, rxn02770; EC 1.1.1.173; dG'0 -2.2 +/- 0.5 kcal/mol (eQuilibrator)
3. H2O + L-Rhamno-1,4-lactone => H+ + L-Rhamnonate
  L-rhamno-1,4-lactone lactonohydrolase, rxn02675; EC 3.1.1.65; dG'0 -5.9 +/- 0.6 kcal/mol (eQuilibrator)
4. L-Rhamnonate => H2O + 2-Dehydro-3-deoxy-L-rhamnonate
  L-Rhamnonate hydro-lyase, rxn02676; EC 4.2.1.90; dG'0 -8.6 +/- 0.3 kcal/mol (eQuilibrator)
5. 2-Dehydro-3-deoxy-L-rhamnonate <=> Pyruvate + L-Lactaldehyde
  R02261, rxn01619; EC 4.1.2.-, 4.1.2.53; dG'0 5.4 +/- 0.0 kcal/mol (openTECR)
6. H2O + NAD + L-Lactaldehyde => NADH + 2 H+ + L-Lactate
  (S)-lactaldehyde:NAD+ oxidoreductase, rxn01053; EC 1.2.1.-, 1.2.1.21, 1.2.1.22; dG'0 -10.5 +/- 0.6 kcal/mol (eQuilibrator)
7. H2O => L-Rhamnonate
  unnamed reaction, rxn44967; EC 4.2.1.90
8. H2O + NADP + L-Lactaldehyde => NADPH + 2 H+ + L-Lactate
  NADP+ L-lactaldehyde dehydrogenase, rxn19115; EC 1.2.1.-; dG'0 -10.5 +/- 0.6 kcal/mol (eQuilibrator)
9. NADP + L-Rhamnofuranose <=> NADPH + H+ + L-Rhamno-1,4-lactone
  (NADP+) L-rhamnofuranose 1-dehydrogenase, rxn22478; EC 1.1.1.-, 1.1.1.377; dG'0 -2.2 +/- 0.5 kcal/mol (eQuilibrator)
10. L-Rhamnofuranose + NAD-P-OR-NOP <=> H+ + L-Rhamno-1,4-lactone + NADH-P-OR-NOP
  unnamed reaction, rxn42108; EC 1.1.1.378

Classes: L-rhamnose Degradation; Sugar Degradation; Carbohydrate Degradation; Degradation/Utilization/Assimilation